Reaction: CMP (MNXM1103302) + 3 H(+) (MNXM1) + 1,2-dioctadecanoyl-sn-glycero-3-phospho-(1'-sn-glycerol-3'-phosphate) (MNXM739998) = 1,2-dioctadecanoyl-sn-glycero-3-cytidine 5'-diphosphate (MNXM1369590) + sn-glycerol 3-phosphate (MNXM66)
Mass and charge balanced.
Compounds:
- CMP (MNXM1103302; chebi:60377), C9H12N3O8P, charge -2, SMILES NC1=NC(=O)N([C@@H]2O[C@H](COP(=O)([O-])[O-])[C@@H](O)[C@H]2O)C=C1
- H(+) (MNXM1; mnx:PROTON), H, charge 1, SMILES [H+]
- 1,2-dioctadecanoyl-sn-glycero-3-phospho-(1'-sn-glycerol-3'-phosphate) (MNXM739998; slm:000475620), C42H81O13P2, charge -3, SMILES CCCCCCCCCCCCCCCCCC(=O)OC[C@H](COP(=O)([O-])OC[C@@H](O)COP(=O)([O-])[O-])OC(=O)CCCCCCCCCCCCCCCCC
- 1,2-dioctadecanoyl-sn-glycero-3-cytidine 5'-diphosphate (MNXM1369590; chebi:104121), C48H89N3O15P2, charge 0, SMILES CCCCCCCCCCCCCCCCCC(=O)OC[C@H](COP(=O)(O)OP(=O)(O)OC[C@H]1O[C@@H](N2C=CC(N)=NC2=O)[C@H](O)[C@@H]1O)OC(=O)CCCCCCCCCCCCCCCCC
- sn-glycerol 3-phosphate (MNXM66; chebi:57597), C3H7O6P, charge -2, SMILES O=P([O-])([O-])OC[C@H](O)CO

The same reaction in each source database:
- ModelSEED: Glycerol-3-phosphate + CDP-1,2-dioctadecanoylglycerol = CMP + H+ + phosphatidylglycerophosphate (dioctadecanoyl, n-C18:0)

Names: 3-phosphatidyl-1'-glycerol-3'-phosphate synthase; CDP-diacylglycerol-glycerol-3-phosphate 3-phosphatidyltransferase; CDP-diacylglycerol:sn-glycerol-3-phosphate 3-phosphatidyltransferase; CDPdiacylglycerol-sn-glycerol-3-phosphate 3-phosphatidyltransferase; CDPdiacylglycerol:glycerol-3-phosphate phosphatidyltransferase; CDPdiacylglycerol:sn-glycero-3-phosphate phosphatidyltransferase; PGP synthase; PHOSPHAGLYPSYN-RXN.c.metaexp.CPD-12814_CPD-12820; cytidine 5'-diphospho-1,2-diacyl-sn-glycerol (CDPdiglyceride):sn-glycerol-3-phosphate phosphatidyltransferase; glycerol 3-phosphate phosphatidyltransferase; glycerol phosphate phosphatidyltransferase; glycerophosphate phosphatidyltransferase; phosphatidylglycerol phosphate synthase; phosphatidylglycerol phosphate synthetase; phosphatidylglycerolphosphate synthase; phosphatidylglycerophosphate synthase; phosphatidylglycerophosphate synthetase; sn-glycerol-3-phosphate phosphatidyltransferase; PHOSPHAGLYPSYN-RXN.d.metaexp.CPD-12814_CPD-12820; PHOSPHAGLYPSYN-RXN.m.metaexp.CPD-12814_CPD-12820; PHOSPHAGLYPSYN-RXN.p.metaexp.CPD-12814_CPD-12820; PHOSPHAGLYPSYN-RXN.v.metaexp.CPD-12814_CPD-12820; CDP-diacylglycerol--glycerol-3-phosphate 1-phosphatidyltransferase
EC numbers: 2.7.8.5 (CDP-diacylglycerol--glycerol-3-phosphate 1-phosphatidyltransferase)
Source identifiers: ModelSEED rxn36951, ModelSEED rxn36953, ModelSEED rxn36954, ModelSEED rxn36955, ModelSEED rxn36957
MetaNetX MNXR182091
